OMA1: innate immunity interactions
Curated in InnateDB. Organism: Homo sapiens.

- OMA1 interacts with CEBPD (physical association; OMA1 dna). chromatin immunoprecipitation array, keratinocyte, breast, PMID 21072181